MAT2B (Homo sapiens): relations recorded in Comparative Toxicogenomics Database
Pathway Commons computed the links between genes from records about chemicals. Many just mean that two genes share a chemical or a treatment in the cited papers.

MAT2B controls expression of ELAVL1 [PMID 23814050]; FOXO3 [PMID 23814050]; SIRT1 [PMID 23814050].
MAT2B has its expression controlled by ELAVL1 [PMID 23814050]; FGF2 [PMID 37664457]; SIRT1 [PMID 23814050].
MAT2B has its state changed by ABCC1 [PMID 12018890, 23052202, 26598702]; AQP9 [PMID 15336539, 16968895, 19100828, 23563754, 25953102, 26598702]; CSF3 [PMID 22940758, 26598702]; SLC2A1 [PMID 17064664, 26598702].
MAT2B is affected by 2,4-dibromophenyl 2,4,6-tribromophenyl ether [PMID 31675489]; 2-methylcholine [PMID 21179406]; 3,3',5,5'-tetrabromobisphenol A [PMID 31675489]; Arsenic [PMID 18487201]; Arsenic Trioxide [PMID 26598702]; CGP 52608 [PMID 28238834]; Cuprizon [PMID 34122009]; Resveratrol [PMID 23814050]; acrolein [PMID 32699268]; aflatoxin B1 [PMID 27153756]; alpha-pinene [PMID 32699268]; benzatropine [PMID 34122009]; bisphenol A [PMID 37567409]; butanal [PMID 26079696]; cisplatin [PMID 27392435]; clozapine [PMID 34122009]; copper(II) sulfate [PMID 19549813]; decabromodiphenyl ether [PMID 31675489]; dicrotophos [PMID 28302478]; diethylstilbestrol [PMID 36621641]; isobutanol [PMID 29432896]; ivermectin [PMID 32959892]; lead(0) [PMID 28903495]; nickel atom [PMID 23195993]; ozone [PMID 32699268, 35430440].
MAT2B is affected by uranium atom [PMID 15672453]; valproic acid [PMID 17292431, 23179753, 25064622, 25979313]; volatile organic compound [PMID 32699268].
MAT2B is in a complex with ELAVL1; MAT2A [PMID 14681455, 25075345]; RORA; SIRT1.